Bmi1 (Bmi1 proto-oncogene, polycomb ring finger)
Mus musculus, PhosphoSitePlus regulatory sites

Protein type: EC 6.3.2.-; Ligase; Motility/polarity/chemotaxis; Oncoprotein; UBIQUITIN LIGASE; Ubiquitin conjugating system; Ubiquitin ligase
UniProt: P25916

Modified sites with a known effect (1):
- S314 phosphorylation: ASRPRKSsLNGSSAT | process: cell cycle regulation; carcinogenesis, inhibited; cell growth, inhibited; transcription, induced | PMID 35650206
